Pathway figure: Schematic representation of the flavonoid biosynthetic pathway
Paper: Synergetic effect of the Onion CHI gene on the PAP1 regulatory gene for enhancing the flavonoid profile of tomato skin. Wansang Lim, et al. Sci Rep. 2017;7:12377. PMC5620076, F1

Caption: Schematic representation of the flavonoid biosynthetic pathway. PAL: phenylalanine ammonia lyase; 4CL: 4-coumarate:coenzyme A ligase; C4H: cinnamate 4-hydroxylase; C3H: 4-coumarate 3-hydroxylase; CHS: chalcone synthase; CHI: chalcone isomerase; F3H: flavanone-3-hydroxylase; F3′H: flavonoid-3¢-hydroxylase; F3′5′H: flavonoid-3′5′-hydroxylase; FLS: flavonol synthase; DFR: dihydroflavonol reductase; 3-GT: flavonoid 3-O glucosyltransferase; RT: flavonoid 3-O-glucoside-rhamnosyltransferase.
